Organism: Clostridia-3
Source: RegPrecise 3
Regulator type: Transcription factor
Regulation mode: repressor (activator)
Genomes: Dorea formicigenerans ATCC 27755 (6 genes); Dorea longicatena DSM 13814 (6 genes); Clostridium scindens ATCC 35704 (6 genes); Ruminococcus gnavus ATCC 29149 (11 genes); Clostridium bolteae ATCC BAA-613 (7 genes); Ruminococcus lactaris ATCC 29176 (8 genes); Bryantella formatexigens DSM 14469 (6 genes); Bacteroides pectinophilus ATCC 43243 (8 genes); Clostridium nexile DSM 1787 (5 genes); Eubacterium rectale ATCC 33656 (7 genes); Eubacterium eligens ATCC 27750 (8 genes); Roseburia intestinalis L1-82 (9 genes); Blautia hansenii DSM 20583 (8 genes); Clostridiales bacterium 1_7_47_FAA (7 genes)
Most common sites: ATGTATACTTATGCAA, ATGTATAATTATGCAA, TTGCATATTTATGAAT, TTGCATAATTATAAAA, ATGTATAATTATAAAT, ATGCATAAAGATGCAT

Regulated gene orthologs, most conserved first:
- argC (N-acetyl-gamma-glutamyl-phosphate reductase (EC 1.2.1.38)): 14 of 14 genomes (DORFOR_02487, DORLON_01497, CLOSCI_01771, RUMGNA_02382, CLOBOL_01170, RUMLAC_00579, BRYFOR_01003, BACPEC_00818, CLONEX_00308, EUBREC_1608, EUBELI_00593, ROSINTL182_02536, BLAHAN_03081, Cbac1_010100015913)
- argB (Acetylglutamate kinase (EC 2.7.2.8)): 14 of 14 genomes (DORFOR_02484, DORLON_01494, CLOSCI_01768, RUMGNA_02378, CLOBOL_01173, RUMLAC_00582, BRYFOR_01006, BACPEC_00816, CLONEX_00305, EUBREC_1610, EUBELI_00595, ROSINTL182_02533, BLAHAN_03078, Cbac1_010100015928)
- argJ (Glutamate N-acetyltransferase (EC 2.3.1.35) / N-acetylglutamate synthase (EC 2.3.1.1)): 13 of 14 genomes (DORFOR_02485, DORLON_01495, CLOSCI_01769, RUMGNA_02380, CLOBOL_01172, RUMLAC_00581, BRYFOR_01005, BACPEC_00817, CLONEX_00306, EUBELI_00594, ROSINTL182_02534, BLAHAN_03079, Cbac1_010100015923)
- argD (Acetylornithine aminotransferase (EC 2.6.1.11)): 13 of 14 genomes (DORFOR_02483, DORLON_01493, CLOSCI_01767, RUMGNA_02377, CLOBOL_01174, RUMLAC_00583, BRYFOR_01007, BACPEC_00815, CLONEX_00304, EUBREC_1611, EUBELI_00596, ROSINTL182_02532, Cbac1_010100015933)
- argG (Argininosuccinate synthase (EC 6.3.4.5)): 13 of 14 genomes (DORFOR_00300, DORLON_01501, CLOSCI_01777, RUMGNA_02387, CLOBOL_01168, RUMLAC_00572, BRYFOR_01002, BACPEC_00819, EUBREC_1607, EUBELI_00592, ROSINTL182_02538, BLAHAN_01532, Cbac1_010100015903)
- GNAT (Acetyltransferase, GNAT family (EC 2.3.1.-)): 12 of 14 genomes (DORFOR_02486, DORLON_01496, CLOSCI_01770, RUMGNA_02381, CLOBOL_01171, RUMLAC_00580, BRYFOR_01004, CLONEX_00307, EUBREC_1609, ROSINTL182_02535, BLAHAN_03080, Cbac1_010100015918)
- carA (Carbamoyl-phosphate synthase small chain (EC 6.3.5.5)): 5 of 14 genomes (RUMLAC_01975, BACPEC_01099, EUBREC_0731, EUBELI_20411, ROSINTL182_02626)
- carB (Carbamoyl-phosphate synthase large chain (EC 6.3.5.5)): 5 of 14 genomes (RUMLAC_01976, BACPEC_01098, EUBREC_0732, EUBELI_20410, ROSINTL182_02625)
- COG2182 (Periplasmic binding protein-like II): 3 of 14 genomes (BACPEC_00814, EUBELI_00597, ROSINTL182_02531)
- BLAHAN_02346 (hypothetical protein): 2 of 14 genomes (RUMGNA_01125, BLAHAN_02346)
- BLAHAN_02345 (hypothetical protein): 2 of 14 genomes (RUMGNA_01124, BLAHAN_02345)
- BLAHAN_02344 (hypothetical protein): 2 of 14 genomes (RUMGNA_01123, BLAHAN_02344)
- argF (Ornithine carbamoyltransferase (EC 2.1.3.3)): 2 of 14 genomes (CLOBOL_06058, Cbac1_010100019645)

Regulog: ArgR - Clostridia-3
Biological process: Arginine biosynthesis
Effector: Arginine
Regulator family: ArgR
